Pathway: Antibiotic biosynthesis
Organism: Amycolatopsis sp

Class: Antibiotic biosynthesis

Member: Uridine-5'-phosphate dioxygenase, gene cpr19, UniProt A0A0E3USC3, EC 1.14.11.49
  UMP + 2-oxoglutarate + O2 => uridine-5'-aldehyde + succinate + CO2 + phosphate [RHEA:46500] PMID:25855790
  Cofactors: Fe(2+)
  Regulation: Enhanced by ascorbic acid and inhibited by Zn(2+).
  Evidence for the pathway: experimental (PMID:25855790)
Member: L-threonine:uridine-5'-aldehyde transaldolase, gene cpr25, UniProt A0A0E3Z9M4, EC 2.2.1.-
  uridine-5'-aldehyde + L-threonine => (5'S,6'S)-C-glycyluridine + acetaldehyde [RHEA:77183]
  Cofactors: pyridoxal 5'-phosphate
  Function: Transaldolase involved in the biosynthesis of the capuramycin-type nucleoside antibiotic A-102395 (PubMed:25855790). Catalyzes the condensation of L-threonine and uridine-5'-aldehyde to form 5'-C-glycyluridine (GlyU) (By similarity).
  Evidence for the pathway: experimental (PMID:25855790)
